# PR:P50750

Organism: Homo sapiens
Source: iPTMnet

Substrates (phosphorylation sites) (1):
- TP53 (tumor protein p53): S315 (PRO); S33 (PRO); S392 (PRO); PMID 16552184
